A compound

## Properties
* Formula: C20H18ClNO6
* Exact mass: 403.0823
* Mol weight: 403.81

## Pathways
* Bile secretion (map04976)

## Classification
* Natural toxins > Fungal toxins > Mycotoxins > Others

This compound is Ochratoxin A.
KEGG compound C09955

## Cross-references
* CAS: 303-47-9
* PubChem: 12141
* KNApSAcK: C00003008
* PDB-CCD: 97U[PDBj]
* NIKKAJI: J1.519I
